Automatic matches of the figure's words to Homo sapiens gene names (unchecked): LTB4R2, EPHA2, SRC

Caption: Schematic diagram depicting the diverse outcomes of KSHV-induced 5LO and LTB4 in ECs and the consequences and roles of KSHV in viral pathogenesis. In vitro KSHV infection of HMVEC-d involves binding of the virus to cell surface heparan sulfate (HS) molecules via its envelope glycoproteins, followed by interaction with integrins and cystine transporter (xCT) molecules (). Virus interaction with target cell triggers preexisting signal cascades facilitating virus entry and delivery of the viral genome into the target cell nucleus and reprograms the host gene expression required for various growth, angiogenic, and invasive factors (). Data presented here show 5LO being one of the host factors upregulated during later time points of de novo KSHV infection of ECs. We also observed high 5LO and LTA4H gene expression in TIVE-LTC cells, PEL cells, human KS lesions, and PEL tissue sections. We show that in infected cells, 5LO, along with FLAP, catalyzes the synthesis of LTB4 from LTA4 utilizing the LTA4H enzyme. LTB4 is released to the infected cell supernatant, where it can mediate its downstream effects through either an autocrine or a paracrine mechanism on a neighboring infected or uninfected cell via interaction through the family of highly conserved seven-transmembrane G-protein-coupled rhodopsin-type LTB4R (LTB4R1 [BLT1] and LTB4R2 [BLT2]) receptors. The KSHV-induced 5LO/LTB4 cascade regulates multiple events involved in KS pathogenesis, such as the balance of TH1/TH2 cytokines, monocyte recruitment, adhesion, and transmigration. Interestingly, our study demonstrated that the LTB4 released into the infected cell microenvironment induces the FASN promoter and its gene expression to enhance lipogenesis, another pathway to promote viral latency, in the infected cells. In summary, together with the downregulation of viral K5, vMIP-1, and vMIP-2 gene expression upon 5LO/LTB4 inhibition, our study suggests that KSHV hijacks the host cellular machinery and manipulates the 5-lipoxygenase/LTB4 pathway to its advantage to aggravate pathogenesis and lipogenesis and its persistence in the target cell. Green arrows facing up, induction; PI3K, phosphoinositide 3-kinase; ERK1/2, extracellular signal-regulated kinases 1 and 2.
Paper: The Kaposi's Sarcoma-Associated Herpesvirus (KSHV)-Induced 5-Lipoxygenase-Leukotriene B4 Cascade Plays Key Roles in KSHV Latency, Monocyte Recruitment, and Lipogenesis. Neelam Sharma-Walia, et al. J Virol. 2014 Feb;88(4):2131-2156. PMC3911547, F12
Pathway figure: Schematic diagram depicting the diverse outcomes of KSHV-induced 5LO and LTB4 in ECs and the consequences and roles of KSHV in viral pathogenesis
